GNA12 (guanine nucleotide binding protein (G protein) alpha 12)
Signalling relations curated in SPIKE. Organism: Homo sapiens.

Member of: G-alpha (12) (family); Activated 115Rho GEF (complex); GNA (family)
Interacts with: DRD5 (IP) [PMID 16189514]; GNB1 (IP) [PMID 16189514]; TSHR (IP) [PMID 16189514]; F2R (IP) [PMID 16189514]; HSP90AA1 (IP) [PMID 16189514]; S1PR4 (IP) [PMID 16189514]